Possible Homo sapiens genes, matched automatically to the figure's text: CASP8, CASP10, CASP12, CASP9, CASP1, CASP2, CASP14, CASP4, CASP5, CASP6, CASP7, CASP3, HMBS

Caption: Graphical representation of organohalogen exposure to mitochondrial disease AOP. Key events at the molecular and cellular levels lead to AOs at the tissue/organ and individual levels. Exposure to organohalogens cause increased ROS production (Molecular Initiating Event, MIE), triggering the key events (KEs) that result in the adverse outcome (AO), defined as the onset of mitochondrial disease and the associated symptoms of organ symptom dysfunction. This AOP depicts 2 distinct pathways from MIE to AO.
Paper: An Adverse Outcome Pathway Linking Organohalogen Exposure to Mitochondrial Disease. Brooke McMinn, et al. J Toxicol. 2019;2019:9246495. PMC6463576, F3
Pathway figure: Graphical representation of organohalogen exposure to mitochondrial disease AOP
